Transcription factor: Il4 (interleukin 4)
Species: Mus musculus
Database: TRRUST v2
Content: regulatory links found by sentence-based text mining and checked by hand

Targets, direction not stated (1):
- Itgb3 (integrin beta 3): PMID 11241672
